MNXR168192: reaction in the MetaNetX namespace

Reaction: hexadecanoyl-CoA + 1-(9Z-octadecenoyl)-sn-glycero-3-phosphate = CoA + 1-hexadecanoyl-2-(9Z-octadecenoyl)-sn-glycero-3-phosphate
Mass and charge balanced.

The same reaction in each source database:
- Rhea 42592: 1-(9Z-octadecenoyl)-sn-glycero-3-phosphate + hexadecanoyl-CoA = 1-hexadecanoyl-2-(9Z-octadecenoyl)-sn-glycero-3-phosphate + CoA
